# Bcl-2-binding component 3
KEGG ortholog K10132
Symbol: BBC3, PUMA

Pathways:
Platinum drug resistance (map01524)
p53 signaling pathway (map04115)
Integrated stress response (ISR) signaling pathway (map04156)
Apoptosis (map04210)
Apoptosis - multiple species (map04215)
Hippo signaling pathway (map04390)
Huntington disease (map05016)
Measles (map05162)
Pathways in cancer (map05200)
Colorectal cancer (map05210)

Genes in model organisms:
Homo sapiens (human): BBC3
Mus musculus (house mouse): Bbc3
Rattus norvegicus (rat): Bbc3

References:
Nakano K and Vousden KH. PUMA, a novel proapoptotic gene, is induced by p53. Mol Cell 7:683-94 (2001) doi:10.1016/s1097-2765(01)00214-3
Ren D et al. BID, BIM, and PUMA are essential for activation of the BAX- and BAK-dependent cell death program. Science 330:1390-3 (2010) doi:10.1126/science.1190217
